Reaction: Molybdate + Adenylyl-molybdopterin <-> H2O + AMP + Mo-Molybdopterin (SABIO-RK)

Arabidopsis thaliana: molybdopterin molybdotransferase (EC 2.10.1.1), CNX1 (Q39054). Source: The Mechanism of nucleotide-assisted molybdenum insertion into molybdopterin. A novel route toward metal cofactor assembly (PMID 16636046).
  - Adenylyl-molybdopterin + Molybdate => Mo-Molybdopterin + H2O + AMP; cofactor Mg2+; recombinant; 22 °C; kcat 0.25 s^-1, Km(Mg2+) 0.000255 M, concentration(unknown compound) 1e-05 M, kcat/Km(Mg2+) 1000 M^-1 s^-1, concentration(Mg2+) 0 to 0.001 M
  - Adenylyl-molybdopterin + Molybdate => Mo-Molybdopterin + AMP + H2O; cofactor Zn2+; recombinant; 22 °C; Km(Zn2+) 0.000133 M, concentration(Zn2+) 0 to 0.001 M, kcat 2.5 s^-1, kcat/Km(Zn2+) 1.8e+04 M^-1 s^-1, concentration(unknown compound) 1e-05 M